One subsystem of iLB1027_lipid, a genome-scale metabolic model of Phaeodactylum tricornutum CCAP 1055/1: 19 reactions and 20 genes.

reaction | equation | compartment | EC | gene rule | PMID
2-oxoisovalerate dehydrogenase (acylating; 3-methyl-2-oxopentanoate), mitochondrial | (S)-3-Methyl-2-oxopentanoate + CoA + NAD+ => 2-Methylbutanoyl-CoA + CO2 + NADH | mitochondria | 1.2.1.25 | PHATRDRAFT_11021 and PHATRDRAFT_9476 and DHLTA_4 [PHATRDRAFT_54219] and DLDH [PHATRDRAFT_26432] | -
2-methylacyl-coa dehydrogenase, trans-2-Methylbut-2-enoyl-CoA forming | 2-Methylbutanoyl-CoA + FAD => Trans-2-Methylbut-2-enoyl-CoA + FADH2 | mitochondria | 1.3.99.3 | PHATRDRAFT_20310 | -
Enoyl-coa hydratase, 3-Hydroxy-2-methylbutyryl-CoA forming | Trans-2-Methylbut-2-enoyl-CoA + H2O <=> (S)-3-Hydroxy-2-methylbutyryl-CoA | mitochondria | 4.2.1.17 | PHATRDRAFT_55192 | -
(2S,3S)-3-hydroxy-2-methylbutanoyl-CoA:NAD+ oxidoreductase | (S)-3-Hydroxy-2-methylbutyryl-CoA + NAD+ <=> 2-Methyl-3-acetoacetyl-CoA + H+ + NADH | mitochondria | 1.1.1.35, 1.1.1.178 | HAD1 [PHATRDRAFT_41886] or HAD2 [PHATRDRAFT_39681] | -
Acetyl-CoA C-acyltransferase | 2-Methyl-3-acetoacetyl-CoA + CoA => Acetyl-CoA + Propanoyl-CoA | mitochondria | 2.3.1.9, 2.3.1.16 | PHATRDRAFT_45947 | -
Propionyl-CoA carboxylase, mitochondrial | ATP + Bicarbonate + Propanoyl-CoA => ADP + H+ + (S)-Methylmalonyl-CoA + Phosphate | mitochondria | 6.4.1.3 | PHATRDRAFT_45886 and PHATRDRAFT_51245 | -
Methylmalonyl-CoA epimerase/racemase | (R)-Methylmalonyl-CoA <=> (S)-Methylmalonyl-CoA | mitochondria | 5.1.99.1 | PHATRDRAFT_46728 | -
2-oxoisovalerate dehydrogenase (acylating; 3-methyl-2-oxobutanoate), mitochondrial | 3-Methyl-2-oxobutanoate + CoA + NAD+ => CO2 + Isobutyryl-CoA + NADH | mitochondria | 1.2.1.25 | PHATRDRAFT_11021 and PHATRDRAFT_9476 and DHLTA_4 [PHATRDRAFT_54219] and DLDH [PHATRDRAFT_26432] | -
2-methylacyl-coa dehydrogenase, 2-Methylprop-2-enoyl-CoA forming | FAD + Isobutyryl-CoA => 2-Methylprop-2-enoyl-CoA + FADH2 | mitochondria | 1.3.99.3 | PHATRDRAFT_20310 | -
Enoyl-coa hydratase, 3-Hydroxyisobutyryl-CoA forming | 2-Methylprop-2-enoyl-CoA + H2O <=> (S)-3-Hydroxyisobutyryl-CoA | mitochondria | 4.2.1.17 | PHATRDRAFT_55192 | -
3-hydroxyisobutyryl-CoA hydrolase, mitochondrial | (S)-3-Hydroxyisobutyryl-CoA + H2O => 3-Hydroxy-2-methylpropanoate + CoA + H+ | mitochondria | 3.1.2.4 | PHATRDRAFT_54528 | -
3-hydroxyisobutyrate dehydrogenase, mitochondrial | 3-Hydroxy-2-methylpropanoate + NAD+ <=> 2-Methyl-3-oxopropanoate + H+ + NADH | mitochondria | 1.1.1.31 | PHATRDRAFT_45141 or HAD1 [PHATRDRAFT_41886] | -
Methylmalonate-semialdehyde dehydrogenase | 2-Methyl-3-oxopropanoate + CoA + NAD+ => CO2 + NADH + Propanoyl-CoA | mitochondria | 1.2.1.27 | PHATRDRAFT_23467 | -
2-oxoisovalerate dehydrogenase (acylating; 4-methyl-2-oxopentaoate), mitochondrial | 4-Methyl-2-oxopentanoate + CoA + NAD+ => CO2 + Isovaleryl-CoA + NADH | mitochondria | 1.2.1.25 | PHATRDRAFT_11021 and PHATRDRAFT_9476 and DHLTA_4 [PHATRDRAFT_54219] and DLDH [PHATRDRAFT_26432] | -
Isovaleryl-coa dehydrogenase | FAD + Isovaleryl-CoA => 3-Methylbut-2-enoyl-CoA + FADH2 | mitochondria | 1.3.99.10, 1.3.8.7, 1.3.8.4 | PHATRDRAFT_22019 | -
Methylcrotonoyl-CoA carboxylase, mitochondrial | 3-Methylbut-2-enoyl-CoA + ATP + Bicarbonate => 3-Methylglutaconyl-CoA + ADP + H+ + Phosphate | mitochondria | 6.4.1.4 | PHATRDRAFT_843 and PHATRDRAFT_draft976 | -
Methylglutaconyl-coa hydratase | 3-Methylglutaconyl-CoA + H2O <=> Hydroxymethylglutaryl CoA | mitochondria | 4.2.1.18 | PHATRDRAFT_55192 | -
Hydroxymethylglutaryl-CoA lyase | Hydroxymethylglutaryl CoA => Acetoacetate + Acetyl-CoA | mitochondria | 4.1.3.4 | HCL1 [PHATRDRAFT_13643] | -
Methylmalonyl-CoA mutase | (R)-Methylmalonyl-CoA <=> Succinyl-CoA | mitochondria | 5.4.99.2 | PHATRDRAFT_51830 | -

Genes: PHATRDRAFT_45947, PHATRDRAFT_11021, PHATRDRAFT_9476, DHLTA_4, DLDH, HCL1, PHATRDRAFT_843, PHATRDRAFT_draft976, PHATRDRAFT_55192, PHATRDRAFT_23467, PHATRDRAFT_22019, PHATRDRAFT_20310, PHATRDRAFT_54528, PHATRDRAFT_45141, HAD1, HAD2, PHATRDRAFT_45886, PHATRDRAFT_51245, PHATRDRAFT_46728, PHATRDRAFT_51830

Subsystem: Amino acid metabolism: Valine, Leucine and Isoleucine degradation